Dgki, diacylglycerol kinase, iota (Rattus norvegicus)

Lipid-related gene in the LIPID MAPS Proteome Database (LMP013638). Gene ID 688705. UniProt Q810C5.

Synonyms: rDGKi-3;
Alternate names: diacylglycerol kinase iota; DGK-iota; DAG kinase iota; diglyceride kinase iota; diacylglycerol kinase iota-3;
Map Location: 4q22
EC Number: 2.7.1.107
Summary: member of the family of diacylglyceride kinases which catalyze the phosphorylation of diacylglyceride to yield phosphatidic acid; involved in inositol lipid-mediated cell signaling [RGD, Feb 2006]
Catalytic Activity: ATP + 1,2-diacyl-sn-glycerol = ADP + 1,2- diacyl-sn-glycerol 3-phosphate
Similarity: Belongs to the eukaryotic diacylglycerol kinase family
Similarity: Contains 1 DAGKc domain
Similarity: Contains 2 ANK repeats
KEGG pathways: Glycerolipid metabolism; Glycerophospholipid metabolism; Metabolic pathways; Phosphatidylinositol signaling system
Reactome pathways: Effects of PIP2 hydrolysis; G alpha (q) signalling events; Gastrin-CREB signalling pathway via PKC and MAPK; GPCR downstream signaling; Hemostasis; Platelet activation, signaling and aggregation; Signaling by GPCR; Signal Transduction
GO function: ATP binding (IEA); diacylglycerol kinase activity (IDA); NAD+ kinase activity (IEA)
GO process: intracellular signal transduction (IEA); protein kinase C-activating G-protein coupled receptor signaling pathway (IEA)
GO component: cytoplasm (IDA)
Domains: ATP-NAD kinase-like domain; Ankyrin repeat; Ankyrin repeat-containing domain; Diacylglycerol kinase, accessory domain; Diacylglycerol kinase, catalytic domain; Protein kinase C-like, phorbol ester/diacylglycerol-binding domain